LIMK1: pathway-derived functional interactions
Reactome functional interaction network. Organism: Homo sapiens.

LIMK1 acts on [activation, catalysis, same complex, shared input] CFL1.
LIMK1 acts on [activation] CFL2.
LIMK1 is acted on by [activation, catalysis] PAK1, ROCK1, ROCK2.
LIMK1 is acted on by [activation] CASP3.
LIMK1 is acted on by [catalysis, same complex] PLXNA1.
LIMK1 is acted on by [catalysis] FES, FYN, NRP1, PAK2, PAK3, PLXNA2, PLXNA3, PLXNA4, RAC1, RHOA, RHOB, RHOC, SEMA3A.
LIMK1 is acted on by [expression control] EP300.
LIMK1 is functionally linked, without direction, to [same complex, shared input] HSP90AA1, HSP90AB1.